Organism: Bos taurus
Type: enzyme
General function: Secondary metabolites biosynthesis, transport and catabolism

## Associated metabolites
Iron; Heme

Protein: Cytochrome P450, subfamily IIIA, polypeptide 4 (gene CYP3A4, UniProt A5D9D8, BMDBP01439)